Left side:
- a quinone [1,4-benzoquinones]: CHEBI:132124; formula C6O2R4, charge 0; SMILES [1*]C1=C([2*])C(=O)C([3*])=C([4*])C1=O
- NADH [NADH(2−)]: CHEBI:57945; formula C21H27N7O14P2, charge -2; SMILES NC(=O)C1=CN([C@@H]2O[C@H](COP(=O)([O-])OP(=O)([O-])OC[C@H]3O[C@@H](n4cnc5c(N)ncnc54)[C@H](O)[C@@H]3O)[C@@H](O)[C@H]2O)C=CC1
- 5 x H(+) [hydron] (inside): CHEBI:15378; formula H, charge 1; SMILES [H+]
Right side:
- a quinol [hydroquinones]: CHEBI:24646; formula C6H2O2R4, charge 0; SMILES [1*]c1c([2*])c(O)c([3*])c([4*])c1O
- NAD(+) [NAD(1−)]: CHEBI:57540; formula C21H26N7O14P2, charge -1; SMILES NC(=O)c1ccc[n+]([C@@H]2O[C@H](COP(=O)([O-])OP(=O)([O-])OC[C@H]3O[C@@H](n4cnc5c(N)ncnc54)[C@H](O)[C@@H]3O)[C@@H](O)[C@H]2O)c1
- 4 x H(+) [hydron] (outside): CHEBI:15378; formula H, charge 1; SMILES [H+]
Reaction SMILES (left to right): [1*]C1=C([2*])C(=O)C([3*])=C([4*])C1=O.NC(=O)C1=CN([C@@H]2O[C@H](COP(=O)([O-])OP(=O)([O-])OC[C@H]3O[C@@H](N4C=NC5=C4N=CN=C5N)[C@H](O)[C@@H]3O)[C@@H](O)[C@H]2O)C=CC1.[H+].[H+].[H+].[H+].[H+]>>[1*]C1=C(O)C([4*])=C([3*])C(O)=C1[2*].NC(=O)C1=CC=C[N+]([C@@H]2O[C@H](COP(=O)([O-])OP(=O)([O-])OC[C@H]3O[C@@H](N4C=NC5=C4N=CN=C5N)[C@H](O)[C@@H]3O)[C@@H](O)[C@H]2O)=C1.[H+].[H+].[H+].[H+]
Status: approved, transport across a membrane, chemically balanced.

- Coxiella burnetii (strain CbuK_Q154) (Coxiella burnetii (strain Q154)): nuoB, NADH-quinone oxidoreductase subunit B (B6J695; by sequence model); nuoD, NADH-quinone oxidoreductase subunit D (B6J697; by sequence model); nuoH, NADH-quinone oxidoreductase subunit H (B6J6A2; by sequence model); nuoK, NADH-quinone oxidoreductase subunit K (B6J6A5; by sequence model)
- Coxiella burnetii (strain Dugway 5J108-111): nuoA, NADH-quinone oxidoreductase subunit A (A9KBK4; by sequence model); nuoB, NADH-quinone oxidoreductase subunit B (A9KBK5; by sequence model); nuoC, NADH-quinone oxidoreductase subunit C (A9KBK6; by sequence model); nuoD, NADH-quinone oxidoreductase subunit D (A9KBK7; by sequence model); nuoH, NADH-quinone oxidoreductase subunit H (A9KBL2; by sequence model); nuoI, NADH-quinone oxidoreductase subunit I (A9KBL3; by sequence model); nuoK, NADH-quinone oxidoreductase subunit K (A9KBL5; by sequence model)
- Coxiella burnetii (strain RSA 331 / Henzerling II): nuoK, NADH-quinone oxidoreductase subunit K (A9N8W2; by sequence model); nuoI, NADH-quinone oxidoreductase subunit I (A9N8W4; by sequence model); nuoH, NADH-quinone oxidoreductase subunit H (A9N8W5; by sequence model); nuoD, NADH-quinone oxidoreductase subunit D (A9N8X0; by sequence model); nuoC, NADH-quinone oxidoreductase subunit C (A9N8X1; by sequence model); nuoB, NADH-quinone oxidoreductase subunit B (A9N8X2; by sequence model); nuoA, NADH-quinone oxidoreductase subunit A (A9N8X3; by sequence model)
- Coxiella burnetii (strain RSA 493 / Nine Mile phase I): nuoA, NADH-quinone oxidoreductase subunit A (Q83BQ5; by sequence model); nuoB, NADH-quinone oxidoreductase subunit B (Q83BQ6; by sequence model); nuoC, NADH-quinone oxidoreductase subunit C (Q83BQ7; by sequence model); nuoD, NADH-quinone oxidoreductase subunit D (Q83BQ8; by sequence model); nuoH, NADH-quinone oxidoreductase subunit H (Q83BR2; by sequence model); nuoI, NADH-quinone oxidoreductase subunit I (Q83BR3; by sequence model); nuoK, NADH-quinone oxidoreductase subunit K (Q83BR5; by sequence model); nuoN, NADH-quinone oxidoreductase subunit N (Q83BR8; by sequence model)
- Cronobacter sakazakii (strain ATCC BAA-894) (Enterobacter sakazakii): nuoA, NADH-quinone oxidoreductase subunit A (A7MH22; by sequence model); nuoB, NADH-quinone oxidoreductase subunit B (A7MH23; by sequence model); nuoC, NADH-quinone oxidoreductase subunit C/D (A7MH24; by sequence model); nuoN, NADH-quinone oxidoreductase subunit N (A7MHT8; by sequence model); nuoH, NADH-quinone oxidoreductase subunit H (A7MPB4; by sequence model); nuoI, NADH-quinone oxidoreductase subunit I (A7MPB5; by sequence model); nuoK, NADH-quinone oxidoreductase subunit K (A7MPB7; by sequence model)
- Cupriavidus metallidurans (strain ATCC 43123 / DSM 2839 / NBRC 102507 / CH34) (Ralstonia metallidurans): nuoK, NADH-quinone oxidoreductase subunit K (Q1LPV3; by sequence model); nuoI, NADH-quinone oxidoreductase subunit I (Q1LPV5; by sequence model); nuoH, NADH-quinone oxidoreductase subunit H (Q1LPV6; by sequence model); nuoD, NADH-quinone oxidoreductase subunit D (Q1LPW0; by sequence model); nuoC, NADH-quinone oxidoreductase subunit C (Q1LPW1; by sequence model); nuoB, NADH-quinone oxidoreductase subunit B (Q1LPW2; by sequence model)
- Cupriavidus necator (strain ATCC 17699 / DSM 428 / KCTC 22496 / NCIMB 10442 / H16 / Stanier 337) (Ralstonia eutropha): nuoK, NADH-quinone oxidoreductase subunit K (Q0KCS0; by sequence model); nuoI, NADH-quinone oxidoreductase subunit I (Q0KCS2; by sequence model); nuoH, NADH-quinone oxidoreductase subunit H (Q0KCS3; by sequence model); nuoD, NADH-quinone oxidoreductase subunit D (Q0KCS7; by sequence model); nuoC, NADH-quinone oxidoreductase subunit C (Q0KCS8; by sequence model); nuoB, NADH-quinone oxidoreductase subunit B (Q0KCS9; by sequence model)
- Cupriavidus pinatubonensis (strain JMP 134 / LMG 1197) (Cupriavidus necator (strain JMP 134)): nuoK, NADH-quinone oxidoreductase subunit K (Q473T3; by sequence model); nuoI, NADH-quinone oxidoreductase subunit I (Q473T5; by sequence model); nuoH, NADH-quinone oxidoreductase subunit H (Q473T6; by sequence model); nuoD, NADH-quinone oxidoreductase subunit D (Q473U0; by sequence model); nuoC, NADH-quinone oxidoreductase subunit C (Q473U1; by sequence model); nuoB, NADH-quinone oxidoreductase subunit B (Q473U2; by sequence model); nuoA, NADH-quinone oxidoreductase subunit A (Q473U3; by sequence model)
- Cupriavidus taiwanensis (strain DSM 17343 / BCRC 17206 / CCUG 44338 / CIP 107171 / LMG 19424 / R1) (Ralstonia taiwanensis (strain LMG 19424)): nuoB, NADH-quinone oxidoreductase subunit B (B3R3W8; by sequence model); nuoC, NADH-quinone oxidoreductase subunit C (B3R3W9; by sequence model); nuoD, NADH-quinone oxidoreductase subunit D (B3R3X0; by sequence model); nuoH, NADH-quinone oxidoreductase subunit H (B3R3X4; by sequence model); nuoI, NADH-quinone oxidoreductase subunit I (B3R3X5; by sequence model); nuoK, NADH-quinone oxidoreductase subunit K (B3R3X7; by sequence model); nuoN, NADH-quinone oxidoreductase subunit N (B3R3Y0; by sequence model)
- Cutibacterium acnes (strain DSM 16379 / KPA171202) (Propionibacterium acnes): nuoB, NADH-quinone oxidoreductase subunit B (Q6A6F9; by sequence model); nuoD, NADH-quinone oxidoreductase subunit D (Q6A6G1; by sequence model); nuoH, NADH-quinone oxidoreductase subunit H (Q6A6G5; by sequence model); nuoI, NADH-quinone oxidoreductase subunit I (Q6A6G6; by sequence model); nuoK, NADH-quinone oxidoreductase subunit K (Q6A6G8; by sequence model); nuoN, NADH-quinone oxidoreductase subunit N (Q6A6H1; by sequence model)
- Cytophaga hutchinsonii (strain ATCC 33406 / DSM 1761 / CIP 103989 / NBRC 15051 / NCIMB 9469 / D465): nuoH2, NADH-quinone oxidoreductase subunit H 2 (Q11RU2; by sequence model); nuoA, NADH-quinone oxidoreductase subunit A (Q11VB2; by sequence model); nuoB2, NADH-quinone oxidoreductase subunit B 2 (Q11VB3; by sequence model); nuoD2, NADH-quinone oxidoreductase subunit D 2 (Q11VB5; by sequence model); nuoH1, NADH-quinone oxidoreductase subunit H 1 (Q11VB9; by sequence model); nuoI, NADH-quinone oxidoreductase subunit I (Q11VC0; by sequence model); nuoK, NADH-quinone oxidoreductase subunit K (Q11VC2; by sequence model); nuoN, NADH-quinone oxidoreductase subunit N (Q11VC5; by sequence model); nuoD1, NADH-quinone oxidoreductase subunit D 1 (Q11XR6; by sequence model); nuoB1, NADH-quinone oxidoreductase subunit B 1 (Q11XR8; by sequence model)
- Dechloromonas aromatica (strain RCB): nuoN, NADH-quinone oxidoreductase subunit N (Q47HG3; by sequence model); nuoK, NADH-quinone oxidoreductase subunit K (Q47HG6; by sequence model); nuoI, NADH-quinone oxidoreductase subunit I (Q47HG8; by sequence model); nuoH, NADH-quinone oxidoreductase subunit H (Q47HG9; by sequence model); nuoD, NADH-quinone oxidoreductase subunit D (Q47HH3; by sequence model); nuoC, NADH-quinone oxidoreductase subunit C (Q47HH4; by sequence model); nuoB, NADH-quinone oxidoreductase subunit B (Q47HH5; by sequence model)
- Dehalococcoides mccartyi (strain ATCC BAA-2100 / JCM 16839 / KCTC 5957 / BAV1): nuoN, NADH-quinone oxidoreductase subunit N (A5FQX9; by sequence model); nuoB, NADH-quinone oxidoreductase subunit B (A5FQY4; by sequence model); nuoD, NADH-quinone oxidoreductase subunit D (A5FQY6; by sequence model)
- Dehalococcoides mccartyi (strain ATCC BAA-2266 / KCTC 15142 / 195) (Dehalococcoides ethenogenes (strain 195)): nuoH, NADH-quinone oxidoreductase subunit H (Q3Z7Z7; by sequence model); nuoD, NADH-quinone oxidoreductase subunit D (Q3Z7Z8; by sequence model); nuoB, NADH-quinone oxidoreductase subunit B (Q3Z800; by sequence model)
- Dehalococcoides mccartyi (strain CBDB1): nuoH, NADH-quinone oxidoreductase subunit H (Q3ZXR7; by sequence model); nuoD, NADH-quinone oxidoreductase subunit D (Q3ZXR8; by sequence model); nuoB, NADH-quinone oxidoreductase subunit B (Q3ZXS0; by sequence model)
- Deinococcus deserti (strain DSM 17065 / CIP 109153 / LMG 22923 / VCD115): nuoB, NADH-quinone oxidoreductase subunit B (C1D0H2; by sequence model); nuoH, NADH-quinone oxidoreductase subunit H (C1D0H8; by sequence model); nuoI, NADH-quinone oxidoreductase subunit I (C1D0H9; by sequence model); nuoK, NADH-quinone oxidoreductase subunit K (C1D0I1; by sequence model)
- Deinococcus geothermalis (strain DSM 11300 / CIP 105573 / AG-3a): nuoK, NADH-quinone oxidoreductase subunit K (Q1IZW3; by sequence model); nuoI, NADH-quinone oxidoreductase subunit I (Q1IZW5; by sequence model); nuoH, NADH-quinone oxidoreductase subunit H (Q1IZW6; by sequence model); nuoD, NADH-quinone oxidoreductase subunit D (Q1IZX0; by sequence model); nuoC, NADH-quinone oxidoreductase subunit C (Q1IZX1; by sequence model); nuoB, NADH-quinone oxidoreductase subunit B (Q1IZX2; by sequence model)
- Deinococcus radiodurans (strain ATCC 13939 / DSM 20539 / JCM 16871 / CCUG 27074 / LMG 4051 / NBRC 15346 / NCIMB 9279 / VKM B-1422 / R1): nuoB, NADH-quinone oxidoreductase subunit B (Q9RU87; by sequence model); nuoC, NADH-quinone oxidoreductase subunit C (Q9RU88; by sequence model); nuoD, NADH-quinone oxidoreductase subunit D (Q9RU89; by sequence model); nuoH, NADH-quinone oxidoreductase subunit H (Q9RU94; by sequence model); nuoI, NADH-quinone oxidoreductase subunit I (Q9RU95; by sequence model); nuoK, NADH-quinone oxidoreductase subunit K (Q9RU97; by sequence model); nuoN, NADH-quinone oxidoreductase subunit N (Q9RUA0; by sequence model)
- Delftia acidovorans (strain DSM 14801 / SPH-1): nuoD, NADH-quinone oxidoreductase subunit D (A9BNB1; by sequence model); nuoC, NADH-quinone oxidoreductase subunit C (A9BNB2; by sequence model); nuoB, NADH-quinone oxidoreductase subunit B (A9BNB3; by sequence model); nuoA, NADH-quinone oxidoreductase subunit A (A9BNB4; by sequence model)
- Desulfitobacterium hafniense (strain DSM 10664 / DCB-2): nuoN, NADH-quinone oxidoreductase subunit N (B8FRJ7; by sequence model); nuoK, NADH-quinone oxidoreductase subunit K (B8FRK0; by sequence model); nuoB, NADH-quinone oxidoreductase subunit B (B8FRK6; by sequence model)
- Desulfitobacterium hafniense (strain Y51): nuoA, NADH-quinone oxidoreductase subunit A (Q24UB5; by sequence model); nuoB, NADH-quinone oxidoreductase subunit B (Q24UB6; by sequence model); nuoD, NADH-quinone oxidoreductase subunit D (Q24UB8; by sequence model); nuoH, NADH-quinone oxidoreductase subunit H (Q24UB9; by sequence model); nuoK, NADH-quinone oxidoreductase subunit K (Q24UC2; by sequence model)
- Desulforamulus reducens (strain ATCC BAA-1160 / DSM 100696 / MI-1) (Desulfotomaculum reducens): nuoN, NADH-quinone oxidoreductase subunit N (A4J650; by sequence model); nuoD, NADH-quinone oxidoreductase subunit D (A4J657; by sequence model); nuoB, NADH-quinone oxidoreductase subunit B (A4J659; by sequence model); nuoA, NADH-quinone oxidoreductase subunit A (A4J660; by sequence model)
- Desulforudis audaxviator (strain MP104C): nuoN, NADH-quinone oxidoreductase subunit N (B1I6I5; by sequence model)
- Desulfotalea psychrophila (strain LSv54 / DSM 12343): nuoD, NADH-quinone oxidoreductase subunit D (Q6ANM7; by sequence model); nuoH, NADH-quinone oxidoreductase subunit H (Q6ANM8; by sequence model); nuoN, NADH-quinone oxidoreductase subunit N (Q6ANN6; by sequence model)
- Desulfovibrio desulfuricans (strain ATCC 27774 / DSM 6949 / MB): nuoN, NADH-quinone oxidoreductase subunit N (B8J1C7; by sequence model); nuoK, NADH-quinone oxidoreductase subunit K (B8J1D0; by sequence model); nuoB, NADH-quinone oxidoreductase subunit B (B8J1D6; by sequence model)
- Dickeya chrysanthemi (strain Ech1591) (Dickeya zeae (strain Ech1591)): nuoK, NADH-quinone oxidoreductase subunit K (C6CEF6; by sequence model)
- Dinoroseobacter shibae (strain DSM 16493 / NCIMB 14021 / DFL 12): nuoB, NADH-quinone oxidoreductase subunit B (A8LIT6; by sequence model); nuoC, NADH-quinone oxidoreductase subunit C (A8LIT7; by sequence model); nuoD, NADH-quinone oxidoreductase subunit D (A8LIT9; by sequence model); nuoH, NADH-quinone oxidoreductase subunit H (A8LIU9; by sequence model); nuoI, NADH-quinone oxidoreductase subunit I (A8LIV0; by sequence model)
- Ectopseudomonas mendocina (strain ymp) (Pseudomonas mendocina): nuoA, NADH-quinone oxidoreductase subunit A (A4XV02; by sequence model); nuoB, NADH-quinone oxidoreductase subunit B (A4XV03; by sequence model); nuoC, NADH-quinone oxidoreductase subunit C/D (A4XV04; by sequence model); nuoH, NADH-quinone oxidoreductase subunit H (A4XV08; by sequence model); nuoK, NADH-quinone oxidoreductase subunit K (A4XV11; by sequence model); nuoN, NADH-quinone oxidoreductase subunit N (A4XV14; by sequence model)
- Edwardsiella ictaluri (strain 93-146): nuoK, NADH-quinone oxidoreductase subunit K (C5B8H7; by sequence model); nuoI, NADH-quinone oxidoreductase subunit I (C5B8H9; by sequence model); nuoH, NADH-quinone oxidoreductase subunit H (C5B8I0; by sequence model); nuoC, NADH-quinone oxidoreductase subunit C/D (C5B8I4; by sequence model); nuoB, NADH-quinone oxidoreductase subunit B (C5B8I5; by sequence model)
- Ehrlichia canis (strain Jake): nuoN, NADH-quinone oxidoreductase subunit N (Q3YRZ4; by sequence model); nuoD, NADH-quinone oxidoreductase subunit D (Q3YS37; by sequence model); nuoH, NADH-quinone oxidoreductase subunit H (Q3YS40; by sequence model); nuoI, NADH-quinone oxidoreductase subunit I (Q3YSA1; by sequence model)
- Ehrlichia chaffeensis (strain ATCC CRL-10679 / Arkansas): nuoB, NADH-quinone oxidoreductase subunit B (Q2GG48; by sequence model); nuoI, NADH-quinone oxidoreductase subunit I (Q2GGD7; by sequence model); nuoH, NADH-quinone oxidoreductase subunit H (Q2GGK6; by sequence model); nuoD, NADH-quinone oxidoreductase subunit D (Q2GGK7; by sequence model)
- Ehrlichia ruminantium (strain Gardel): nuoD, NADH-quinone oxidoreductase subunit D (Q5FGV3; by sequence model); nuoH, NADH-quinone oxidoreductase subunit H (Q5FGW5; by sequence model); nuoB, NADH-quinone oxidoreductase subunit B (Q5FHF7; by sequence model); nuoI, NADH-quinone oxidoreductase subunit I (Q5FHN1; by sequence model)
- Ehrlichia ruminantium (strain Welgevonden): nuoD, NADH-quinone oxidoreductase subunit D (Q5HB88; by sequence model); nuoH, NADH-quinone oxidoreductase subunit H (Q5HB99; by sequence model); nuoI, NADH-quinone oxidoreductase subunit I (Q5HBF8; by sequence model); nuoB, NADH-quinone oxidoreductase subunit B (Q5HBM2; by sequence model)
- Ehrlichia sennetsu (strain ATCC VR-367 / Miyayama) (Neorickettsia sennetsu): nuoI, NADH-quinone oxidoreductase subunit I (Q2GCV4; by sequence model); nuoD, NADH-quinone oxidoreductase subunit D (Q2GDJ8; by sequence model); nuoC, NADH-quinone oxidoreductase subunit C (Q2GDX8; by sequence model); nuoB, NADH-quinone oxidoreductase subunit B (Q2GDX9; by sequence model); nuoA, NADH-quinone oxidoreductase subunit A (Q2GDY1; by sequence model); nuoH, NADH-quinone oxidoreductase subunit H (Q2GEZ1; by sequence model)
- Enterobacter sp. (strain 638): nuoN, NADH-quinone oxidoreductase subunit N (A4WCQ5; by sequence model); nuoK, NADH-quinone oxidoreductase subunit K (A4WCQ8; by sequence model); nuoH, NADH-quinone oxidoreductase subunit H (A4WCR1; by sequence model); nuoC, NADH-quinone oxidoreductase subunit C/D (A4WCR5; by sequence model); nuoB, NADH-quinone oxidoreductase subunit B (A4WCR6; by sequence model); nuoA, NADH-quinone oxidoreductase subunit A (A4WCR7; by sequence model)
- Erwinia tasmaniensis (strain DSM 17950 / CFBP 7177 / CIP 109463 / NCPPB 4357 / Et1/99): nuoI, NADH-quinone oxidoreductase subunit I (B2VIN2; by sequence model); nuoK, NADH-quinone oxidoreductase subunit K (B2VIN4; by sequence model); nuoN, NADH-quinone oxidoreductase subunit N (B2VIN7; by sequence model); nuoA, NADH-quinone oxidoreductase subunit A (B2VIV3; by sequence model); nuoB, NADH-quinone oxidoreductase subunit B (B2VIV4; by sequence model); nuoC, NADH-quinone oxidoreductase subunit C/D (B2VIV5; by sequence model); nuoH, NADH-quinone oxidoreductase subunit H (B2VIV9; by sequence model)
- Erythrobacter litoralis (strain HTCC2594): nuoB, NADH-quinone oxidoreductase subunit B (Q2NA61; by sequence model); nuoC, NADH-quinone oxidoreductase subunit C (Q2NA62; by sequence model); nuoD, NADH-quinone oxidoreductase subunit D (Q2NA64; by sequence model); nuoH, NADH-quinone oxidoreductase subunit H (Q2NA73; by sequence model); nuoI, NADH-quinone oxidoreductase subunit I (Q2NA74; by sequence model); nuoN, NADH-quinone oxidoreductase subunit N (Q2NA79; by sequence model)
- Escherichia coli (strain 55989 / EAEC): nuoN, NADH-quinone oxidoreductase subunit N (B7LAT8; by sequence model); nuoK, NADH-quinone oxidoreductase subunit K (B7LAU1; by sequence model); nuoH, NADH-quinone oxidoreductase subunit H (B7LAU4; by sequence model); nuoC, NADH-quinone oxidoreductase subunit C/D (B7LAU8; by sequence model); nuoB, NADH-quinone oxidoreductase subunit B (B7LBP8; by sequence model)
- Escherichia coli (strain ATCC 8739 / DSM 1576 / NBRC 3972 / NCIMB 8545 / WDCM 00012 / Crooks): nuoA, NADH-quinone oxidoreductase subunit A (B1IXQ4; by sequence model); nuoB, NADH-quinone oxidoreductase subunit B (B1IXQ5; by sequence model); nuoC, NADH-quinone oxidoreductase subunit C/D (B1IXQ6; by sequence model); nuoH, NADH-quinone oxidoreductase subunit H (B1IXR0; by sequence model); nuoK, NADH-quinone oxidoreductase subunit K (B1IXR3; by sequence model); nuoN, NADH-quinone oxidoreductase subunit N (B1IXR6; by sequence model)
- Escherichia coli (strain B / BL21-DE3): nuoK, NADH-quinone oxidoreductase subunit K (C5W716; by sequence model)
- Escherichia coli (strain B / REL606): nuoK, NADH-quinone oxidoreductase subunit K (C6ULT8; by sequence model)
- Escherichia coli (strain K12 / DH10B): nuoK, NADH-quinone oxidoreductase subunit K (B1X8Z1; by sequence model); nuoH, NADH-quinone oxidoreductase subunit H (B1X8Z4; by sequence model); nuoC, NADH-quinone oxidoreductase subunit C/D (B1X8Z8; by sequence model); nuoB, NADH-quinone oxidoreductase subunit B (B1X8Z9; by sequence model); nuoA, NADH-quinone oxidoreductase subunit A (B1X900; by sequence model)
- Escherichia coli (strain K12 / MC4100 / BW2952): nuoN, NADH-quinone oxidoreductase subunit N (C4ZUB9; by sequence model); nuoK, NADH-quinone oxidoreductase subunit K (C4ZUC2; by sequence model); nuoH, NADH-quinone oxidoreductase subunit H (C4ZUC5; by sequence model); nuoB, NADH-quinone oxidoreductase subunit B (C4ZUD0; by sequence model)
- Escherichia coli (strain K12): nuoA, NADH-quinone oxidoreductase subunit A (P0AFC3; by sequence model); nuoB, NADH-quinone oxidoreductase subunit B (P0AFC7; by sequence model); nuoE, NADH-quinone oxidoreductase subunit E (P0AFD1); nuoH, NADH-quinone oxidoreductase subunit H (P0AFD4); nuoI, NADH-quinone oxidoreductase subunit I (P0AFD6); nuoJ, NADH-quinone oxidoreductase subunit J (P0AFE0); nuoK, NADH-quinone oxidoreductase subunit K (P0AFE4; by sequence model); nuoM, NADH-quinone oxidoreductase subunit M (P0AFE8); nuoN, NADH-quinone oxidoreductase subunit N (P0AFF0; by sequence model); nuoF, NADH-quinone oxidoreductase subunit F (P31979); nuoC, NADH-quinone oxidoreductase subunit C/D (P33599; by sequence model); nuoG, NADH-quinone oxidoreductase subunit G (P33602); nuoL, NADH-quinone oxidoreductase subunit L (P33607)
- Escherichia coli (strain SE11): nuoN, NADH-quinone oxidoreductase subunit N (B6I7M6; by sequence model); nuoK, NADH-quinone oxidoreductase subunit K (B6I7M9; by sequence model); nuoH, NADH-quinone oxidoreductase subunit H (B6I7N2; by sequence model); nuoC, NADH-quinone oxidoreductase subunit C/D (B6I7N6; by sequence model); nuoB, NADH-quinone oxidoreductase subunit B (B6I7N7; by sequence model)
- Escherichia coli (strain SMS-3-5 / SECEC): nuoN, NADH-quinone oxidoreductase subunit N (B1LLM9; by sequence model); nuoK, NADH-quinone oxidoreductase subunit K (B1LLN2; by sequence model); nuoH, NADH-quinone oxidoreductase subunit H (B1LLN5; by sequence model); nuoC, NADH-quinone oxidoreductase subunit C/D (B1LLN9; by sequence model); nuoB, NADH-quinone oxidoreductase subunit B (B1LLP0; by sequence model); nuoA, NADH-quinone oxidoreductase subunit A (B1LLP1; by sequence model)
- Escherichia coli (strain UTI89 / UPEC): nuoA, NADH-quinone oxidoreductase subunit A (Q1R9C9; by sequence model); nuoB, NADH-quinone oxidoreductase subunit B (Q1R9D0; by sequence model); nuoC, NADH-quinone oxidoreductase subunit C/D (Q1R9D1; by sequence model); nuoH, NADH-quinone oxidoreductase subunit H (Q1R9D5; by sequence model); nuoI, NADH-quinone oxidoreductase subunit I (Q1R9D6; by sequence model); nuoK, NADH-quinone oxidoreductase subunit K (Q1R9D8; by sequence model); nuoN, NADH-quinone oxidoreductase subunit N (Q1R9E1; by sequence model)
- Escherichia coli O127:H6 (strain E2348/69 / EPEC): nuoN, NADH-quinone oxidoreductase subunit N (B7UFT4; by sequence model); nuoK, NADH-quinone oxidoreductase subunit K (B7UFT7; by sequence model); nuoH, NADH-quinone oxidoreductase subunit H (B7UFU0; by sequence model); nuoC, NADH-quinone oxidoreductase subunit C/D (B7UFU4; by sequence model); nuoB, NADH-quinone oxidoreductase subunit B (B7UFU5; by sequence model)
- Escherichia coli O139:H28 (strain E24377A / ETEC): nuoN, NADH-quinone oxidoreductase subunit N (A7ZP90; by sequence model); nuoK, NADH-quinone oxidoreductase subunit K (A7ZP93; by sequence model); nuoH, NADH-quinone oxidoreductase subunit H (A7ZP96; by sequence model); nuoC, NADH-quinone oxidoreductase subunit C/D (A7ZPA0; by sequence model); nuoB, NADH-quinone oxidoreductase subunit B (A7ZPA1; by sequence model); nuoA, NADH-quinone oxidoreductase subunit A (A7ZPA2; by sequence model)
- Escherichia coli O157:H7: nuoA, NADH-quinone oxidoreductase subunit A (P0AFC5; by sequence model); nuoB, NADH-quinone oxidoreductase subunit B (P0AFC9; by sequence model); nuoH, NADH-quinone oxidoreductase subunit H (P0AFD5); nuoI, NADH-quinone oxidoreductase subunit I (P0AFD8); nuoJ, NADH-quinone oxidoreductase subunit J (P0AFE2); nuoK, NADH-quinone oxidoreductase subunit K (P0AFE6; by sequence model); nuoM, NADH-quinone oxidoreductase subunit M (P0AFE9); nuoN, NADH-quinone oxidoreductase subunit N (P0AFF1; by sequence model); nuoC, NADH-quinone oxidoreductase subunit C/D (Q8XCW9; by sequence model); nuoG, NADH-quinone oxidoreductase subunit G (Q8XCX2)
- Escherichia coli O157:H7 (strain EC4115 / EHEC): nuoN, NADH-quinone oxidoreductase subunit N (B5YXR6; by sequence model); nuoK, NADH-quinone oxidoreductase subunit K (B5YXR9; by sequence model); nuoH, NADH-quinone oxidoreductase subunit H (B5YXS2; by sequence model); nuoC, NADH-quinone oxidoreductase subunit C/D (B5YXS6; by sequence model); nuoB, NADH-quinone oxidoreductase subunit B (B5YXS7; by sequence model)
- Escherichia coli O17:K52:H18 (strain UMN026 / ExPEC): nuoK, NADH-quinone oxidoreductase subunit K (B7N5P1; by sequence model); nuoH, NADH-quinone oxidoreductase subunit H (B7N5P4; by sequence model); nuoC, NADH-quinone oxidoreductase subunit C/D (B7N5P8; by sequence model); nuoB, NADH-quinone oxidoreductase subunit B (B7N5P9; by sequence model)
- Escherichia coli O1:K1 / APEC: nuoN, NADH-quinone oxidoreductase subunit N (A1ADC4; by sequence model); nuoK, NADH-quinone oxidoreductase subunit K (A1ADC7; by sequence model); nuoI, NADH-quinone oxidoreductase subunit I (A1ADC9; by sequence model); nuoH, NADH-quinone oxidoreductase subunit H (A1ADD0; by sequence model); nuoC, NADH-quinone oxidoreductase subunit C/D (A1ADD4; by sequence model); nuoB, NADH-quinone oxidoreductase subunit B (A1ADD5; by sequence model); nuoA, NADH-quinone oxidoreductase subunit A (A1ADD6; by sequence model)
- Escherichia coli O45:K1 (strain S88 / ExPEC): nuoK, NADH-quinone oxidoreductase subunit K (B7MG43; by sequence model); nuoH, NADH-quinone oxidoreductase subunit H (B7MG46; by sequence model); nuoC, NADH-quinone oxidoreductase subunit C/D (B7MG50; by sequence model); nuoB, NADH-quinone oxidoreductase subunit B (B7MG51; by sequence model)
- Escherichia coli O6:H1 (strain CFT073 / ATCC 700928 / UPEC): nuoA, NADH-quinone oxidoreductase subunit A (P0AFC4; by sequence model); nuoB, NADH-quinone oxidoreductase subunit B (P0AFC8; by sequence model); nuoE, NADH-quinone oxidoreductase subunit E (P0AFD2); nuoI, NADH-quinone oxidoreductase subunit I (P0AFD7); nuoJ, NADH-quinone oxidoreductase subunit J (P0AFE1); nuoK, NADH-quinone oxidoreductase subunit K (P0AFE5; by sequence model); nuoC, NADH-quinone oxidoreductase subunit C/D (Q8FFJ7; by sequence model); nuoG, NADH-quinone oxidoreductase subunit G (Q8FFJ9); nuoH, NADH-quinone oxidoreductase subunit H (Q8FFK0; by sequence model); nuoN, NADH-quinone oxidoreductase subunit N (Q8FFK3; by sequence model)
- Escherichia coli O6:K15:H31 (strain 536 / UPEC): nuoA, NADH-quinone oxidoreductase subunit A (Q0TFF8; by sequence model); nuoB, NADH-quinone oxidoreductase subunit B (Q0TFF9; by sequence model); nuoC, NADH-quinone oxidoreductase subunit C/D (Q0TFG0; by sequence model); nuoH, NADH-quinone oxidoreductase subunit H (Q0TFG4; by sequence model); nuoI, NADH-quinone oxidoreductase subunit I (Q0TFG5; by sequence model); nuoK, NADH-quinone oxidoreductase subunit K (Q0TFG7; by sequence model); nuoN, NADH-quinone oxidoreductase subunit N (Q0TFH0; by sequence model)
- Escherichia coli O7:K1 (strain IAI39 / ExPEC): nuoN, NADH-quinone oxidoreductase subunit N (B7NNV5; by sequence model); nuoK, NADH-quinone oxidoreductase subunit K (B7NNV8; by sequence model); nuoH, NADH-quinone oxidoreductase subunit H (B7NNW1; by sequence model); nuoC, NADH-quinone oxidoreductase subunit C/D (B7NNW5; by sequence model); nuoB, NADH-quinone oxidoreductase subunit B (B7NNW6; by sequence model)
- Escherichia coli O8 (strain IAI1): nuoN, NADH-quinone oxidoreductase subunit N (B7M5V5; by sequence model); nuoK, NADH-quinone oxidoreductase subunit K (B7M5V8; by sequence model); nuoH, NADH-quinone oxidoreductase subunit H (B7M5W1; by sequence model); nuoC, NADH-quinone oxidoreductase subunit C/D (B7M5W5; by sequence model); nuoB, NADH-quinone oxidoreductase subunit B (B7M5W6; by sequence model)
- Escherichia coli O81 (strain ED1a): nuoC, NADH-quinone oxidoreductase subunit C/D (B7MXG5; by sequence model); nuoN, NADH-quinone oxidoreductase subunit N (B7MXV5; by sequence model); nuoK, NADH-quinone oxidoreductase subunit K (B7MXV8; by sequence model); nuoH, NADH-quinone oxidoreductase subunit H (B7MXW1; by sequence model); nuoB, NADH-quinone oxidoreductase subunit B (B7MXW6; by sequence model)
- Escherichia coli O9:H4 (strain HS): nuoN, NADH-quinone oxidoreductase subunit N (A8A2E5; by sequence model); nuoK, NADH-quinone oxidoreductase subunit K (A8A2E8; by sequence model); nuoH, NADH-quinone oxidoreductase subunit H (A8A2F1; by sequence model); nuoC, NADH-quinone oxidoreductase subunit C/D (A8A2F5; by sequence model); nuoB, NADH-quinone oxidoreductase subunit B (A8A2F6; by sequence model); nuoA, NADH-quinone oxidoreductase subunit A (A8A2F7; by sequence model)
- Escherichia fergusonii (strain ATCC 35469 / DSM 13698 / CCUG 18766 / IAM 14443 / JCM 21226 / LMG 7866 / NBRC 102419 / NCTC 12128 / CDC 0568-73): nuoB, NADH-quinone oxidoreductase subunit B (B7LM45; by sequence model); nuoC, NADH-quinone oxidoreductase subunit C/D (B7LM46; by sequence model); nuoH, NADH-quinone oxidoreductase subunit H (B7LM50; by sequence model); nuoK, NADH-quinone oxidoreductase subunit K (B7LM53; by sequence model)
- Flavobacterium johnsoniae (strain ATCC 17061 / DSM 2064 / JCM 8514 / BCRC 14874 / CCUG 350202 / NBRC 14942 / NCIMB 11054 / UW101) (Cytophaga johnsonae): nuoD, NADH-quinone oxidoreductase subunit D (A5FKI7; by sequence model); nuoB, NADH-quinone oxidoreductase subunit B (A5FKI9; by sequence model); nuoK, NADH-quinone oxidoreductase subunit K (A5FKJ7; by sequence model); nuoH, NADH-quinone oxidoreductase subunit H (A5FKK0; by sequence model); nuoN, NADH-quinone oxidoreductase subunit N (A5FKK7; by sequence model)
- Flavobacterium psychrophilum (strain ATCC 49511 / DSM 21280 / CIP 103535 / JIP02/86): nuoN, NADH-quinone oxidoreductase subunit N (A6H1Q0; by sequence model); nuoK, NADH-quinone oxidoreductase subunit K (A6H1Q3; by sequence model); nuoI, NADH-quinone oxidoreductase subunit I (A6H1Q5; by sequence model); nuoH, NADH-quinone oxidoreductase subunit H (A6H1Q6; by sequence model); nuoD, NADH-quinone oxidoreductase subunit D (A6H1R1; by sequence model); nuoB, NADH-quinone oxidoreductase subunit B (A6H1R3; by sequence model); nuoA, NADH-quinone oxidoreductase subunit A (A6H1R4; by sequence model)
- Francisella philomiragia subsp. philomiragia (strain ATCC 25017 / CCUG 19701 / FSC 153 / O#319-036): nuoB, NADH-quinone oxidoreductase subunit B (B0TWP5; by sequence model); nuoC, NADH-quinone oxidoreductase subunit C (B0TWP6; by sequence model); nuoD, NADH-quinone oxidoreductase subunit D (B0TWP7; by sequence model); nuoH, NADH-quinone oxidoreductase subunit H (B0TWQ1; by sequence model); nuoI, NADH-quinone oxidoreductase subunit I (B0TWQ2; by sequence model); nuoK, NADH-quinone oxidoreductase subunit K (B0TWQ4; by sequence model)
- Francisella tularensis subsp. holarctica (strain FTNF002-00 / FTA): nuoN, NADH-quinone oxidoreductase subunit N (A7NEJ7; by sequence model); nuoK, NADH-quinone oxidoreductase subunit K (A7NEK0; by sequence model); nuoI, NADH-quinone oxidoreductase subunit I (A7NEK2; by sequence model); nuoH, NADH-quinone oxidoreductase subunit H (A7NEK3; by sequence model); nuoD, NADH-quinone oxidoreductase subunit D (A7NEK7; by sequence model); nuoC, NADH-quinone oxidoreductase subunit C (A7NEK8; by sequence model); nuoB, NADH-quinone oxidoreductase subunit B (A7NEK9; by sequence model)
- Francisella tularensis subsp. holarctica (strain LVS): nuoB, NADH-quinone oxidoreductase subunit B (Q2A1F1; by sequence model); nuoC, NADH-quinone oxidoreductase subunit C (Q2A1F2; by sequence model); nuoD, NADH-quinone oxidoreductase subunit D (Q2A1F3; by sequence model); nuoH, NADH-quinone oxidoreductase subunit H (Q2A1F7; by sequence model); nuoI, NADH-quinone oxidoreductase subunit I (Q2A1F8; by sequence model); nuoK, NADH-quinone oxidoreductase subunit K (Q2A1G0; by sequence model)
- Francisella tularensis subsp. holarctica (strain OSU18): nuoB, NADH-quinone oxidoreductase subunit B (Q0BK52; by sequence model); nuoC, NADH-quinone oxidoreductase subunit C (Q0BK53; by sequence model); nuoD, NADH-quinone oxidoreductase subunit D (Q0BK54; by sequence model); nuoH, NADH-quinone oxidoreductase subunit H (Q0BK58; by sequence model); nuoI, NADH-quinone oxidoreductase subunit I (Q0BK59; by sequence model); nuoK, NADH-quinone oxidoreductase subunit K (Q0BK61; by sequence model)
- Francisella tularensis subsp. mediasiatica (strain FSC147): nuoB, NADH-quinone oxidoreductase subunit B (B2SEV0; by sequence model); nuoC, NADH-quinone oxidoreductase subunit C (B2SEV1; by sequence model); nuoD, NADH-quinone oxidoreductase subunit D (B2SEV2; by sequence model); nuoH, NADH-quinone oxidoreductase subunit H (B2SEV6; by sequence model); nuoI, NADH-quinone oxidoreductase subunit I (B2SEV7; by sequence model)
- Francisella tularensis subsp. novicida (strain ATCC 15482 / CCUG 33449 / U112): nuoI, NADH-quinone oxidoreductase subunit I (A0Q8G4; by sequence model); nuoH, NADH-quinone oxidoreductase subunit H (A0Q8G5; by sequence model); nuoD, NADH-quinone oxidoreductase subunit D (A0Q8G9; by sequence model); nuoC, NADH-quinone oxidoreductase subunit C (A0Q8H0; by sequence model); nuoB, NADH-quinone oxidoreductase subunit B (A0Q8H1; by sequence model)
- Francisella tularensis subsp. tularensis (strain FSC 198): nuoK, NADH-quinone oxidoreductase subunit K (Q14K28; by sequence model); nuoI, NADH-quinone oxidoreductase subunit I (Q14K30; by sequence model); nuoH, NADH-quinone oxidoreductase subunit H (Q14K31; by sequence model); nuoD, NADH-quinone oxidoreductase subunit D (Q14K35; by sequence model); nuoC, NADH-quinone oxidoreductase subunit C (Q14K36; by sequence model); nuoB, NADH-quinone oxidoreductase subunit B (Q14K37; by sequence model)
- Francisella tularensis subsp. tularensis (strain SCHU S4 / Schu 4): nuoK, NADH-quinone oxidoreductase subunit K (Q5NIM5; by sequence model); nuoI, NADH-quinone oxidoreductase subunit I (Q5NIM7; by sequence model); nuoH, NADH-quinone oxidoreductase subunit H (Q5NIM8; by sequence model); nuoD, NADH-quinone oxidoreductase subunit D (Q5NIN2; by sequence model); nuoC, NADH-quinone oxidoreductase subunit C (Q5NIN3; by sequence model); nuoB, NADH-quinone oxidoreductase subunit B (Q5NIN4; by sequence model)
- Francisella tularensis subsp. tularensis (strain WY96-3418): nuoB, NADH-quinone oxidoreductase subunit B (A4IVZ3; by sequence model); nuoC, NADH-quinone oxidoreductase subunit C (A4IVZ4; by sequence model); nuoD, NADH-quinone oxidoreductase subunit D (A4IVZ5; by sequence model); nuoH, NADH-quinone oxidoreductase subunit H (A4IVZ9; by sequence model); nuoI, NADH-quinone oxidoreductase subunit I (A4IW00; by sequence model)
- Frankia alni (strain DSM 45986 / CECT 9034 / ACN14a): nuoK, NADH-quinone oxidoreductase subunit K (Q0RRV8; by sequence model); nuoI, NADH-quinone oxidoreductase subunit I (Q0RRW0; by sequence model); nuoH, NADH-quinone oxidoreductase subunit H (Q0RRW1; by sequence model); nuoD, NADH-quinone oxidoreductase subunit D (Q0RRW5; by sequence model); nuoB, NADH-quinone oxidoreductase subunit B (Q0RRW7; by sequence model)
- Frankia casuarinae (strain DSM 45818 / CECT 9043 / HFP020203 / CcI3): nuoK, NADH-quinone oxidoreductase subunit K (Q2JFL0; by sequence model); nuoI, NADH-quinone oxidoreductase subunit I (Q2JFL2; by sequence model); nuoH, NADH-quinone oxidoreductase subunit H (Q2JFL3; by sequence model); nuoD, NADH-quinone oxidoreductase subunit D (Q2JFL7; by sequence model); nuoB, NADH-quinone oxidoreductase subunit B (Q2JFL9; by sequence model)
- Gemmatimonas aurantiaca (strain DSM 14586 / JCM 11422 / NBRC 100505 / T-27): nuoN, NADH-quinone oxidoreductase subunit N (C1A8Y1; by sequence model); nuoK, NADH-quinone oxidoreductase subunit K (C1A8Y4; by sequence model)
- Geobacillus kaustophilus (strain HTA426): nuoA, NADH-quinone oxidoreductase subunit A (Q5KUJ5; by sequence model); nuoB, NADH-quinone oxidoreductase subunit B (Q5KUJ6; by sequence model); nuoD, NADH-quinone oxidoreductase subunit D (Q5KUJ8; by sequence model); nuoH, NADH-quinone oxidoreductase subunit H (Q5KUJ9; by sequence model); nuoK, NADH-quinone oxidoreductase subunit K (Q5KUK3; by sequence model); nuoN, NADH-quinone oxidoreductase subunit N (Q5KUK6; by sequence model)
- Geobacillus sp. (strain WCH70): nuoN, NADH-quinone oxidoreductase subunit N (C5D978; by sequence model); nuoK, NADH-quinone oxidoreductase subunit K (C5D981; by sequence model); nuoH, NADH-quinone oxidoreductase subunit H (C5D984; by sequence model); nuoB, NADH-quinone oxidoreductase subunit B (C5D987; by sequence model)
- Geobacillus thermodenitrificans (strain NG80-2): nuoK, NADH-quinone oxidoreductase subunit K (A4ITI0; by sequence model); nuoH, NADH-quinone oxidoreductase subunit H (A4ITI3; by sequence model); nuoD, NADH-quinone oxidoreductase subunit D (A4ITI4; by sequence model); nuoB, NADH-quinone oxidoreductase subunit B (A4ITI6; by sequence model); nuoA, NADH-quinone oxidoreductase subunit A (A4ITI7; by sequence model)

These participants make up RHEA:57888: a quinone + NADH + 5 H(+)(in) = a quinol + NAD(+) + 4 H(+)(out)
General form of 1 reaction(s):
- a ubiquinone + NADH + 5 H(+)(in) = a ubiquinol + NAD(+) + 4 H(+)(out) (RHEA:29091) (part 3 of 7)
